T-box(Trp) regulon
Clostridium bartlettii DSM 16795, RegPrecise 3

Biological process: Amino acid metabolism
Effector: Trp-tRNA
Regulator family: RF00230
Regulog: T-box(Trp) - Clostridiaceae
Regulator type: RNA regulatory element
Size: 3 genes in 3 operons
Method: comparative genomics reconstruction; positions are relative to the first gene's start codon

Regulated operons:
Operon trpS
  Element: TAAATCCATTGAGAA... at -314 (score 106.2)
  trpS (CLOBAR_00345): Tryptophanyl-tRNA synthetase (EC 6.1.1.2) ## proteobacterial type
Operon trpB2
  Element: AATCAAACCGATGAG... at -310 (score 97.9)
  trpB2 (CLOBAR_02812): Tryptophan synthase beta chain like (EC 4.2.1.20)
Operon trpP
  Element: TAAATCCTTTGAAGA... at -462 (score 114.8)
  trpP (CLOBAR_01747): Substrate-specific component TrpP of tryptophan ECF transporter
